7,8-H2pterin-6-ylmethyl-l-(4-aminophenyl)-1-deoxy-5-[1-alpha -D- ribofuranosyl 5-phosphate]-D-ribitol (cpd22808) in ModelSEED biochemistry

formula C25H35N6O12P, charge -2, mass 614.0; SMILES C[C@@H]1Nc2[nH]c(=N)[nH]c(=O)c2N=C1[C@@H](C)Nc1ccc(C[C@H](O)[C@H](O)[C@H](O)CO[C@H]2O[C@H](COP(=O)([O-])[O-])[C@@H](O)[C@H]2O)cc1; InChIKey WKBKOGZMQJTIED-IAYFEUEDSA-L

Synonyms: [1-(2-amino-7-methyl-4-oxo-7,8-dihydro-3H-pteridin-6-yl)]ethyl-(4-aminophenyl)-1-deoxy-5-[1-alpha -D- ribofuranosyl 5-phosphate]-D-ribitol

MetaCyc CPD-10770

Formed in:
- PRPP + 7,8-H2pterin-6-ylmethyl-l-(4-aminophenyl)-1-deoxy-D-ribitol <=> PPi + 7,8-H2pterin-6-ylmethyl-l-(4-aminophenyl)-1-deoxy-5-[1-alpha -D- ribofuranosyl 5-phosphate]-D-ribitol (rxn20803, EC 2.4.2.-)
Consumed in:
- ATP + 7,8-H2pterin-6-ylmethyl-l-(4-aminophenyl)-1-deoxy-5-[1-alpha -D- ribofuranosyl 5-phosphate]-D-ribitol <=> AMP + 7,8-H2pterin-6-ylmethyl-l-(4-aminophenyl)-1-deoxy-5-[1-alpha -D- ribofuranosyl triphosphate]-D-ribitol (rxn20804)